Relations of Homo sapiens EMBP1 in Comparative Toxicogenomics Database, through Pathway Commons

EMBP1 is affected by aflatoxin B1 [PMID 27153756]; benzo[a]pyrene [PMID 27901495, 32234424]; bisphenol A [PMID 31601247]; doxorubicin [PMID 29803840]; fulvestrant [PMID 31601247]; perfluorooctane-1-sulfonic acid [PMID 25812627, 27153767]; perfluorooctanoic acid [PMID 25812627]; valproic acid [PMID 28853863, 29201983].